# DCC mutation
KEGG variant 1630v2, Homo sapiens
Type: Loss of function
Gene: DCC  DCC netrin 1 receptor

Variations:
* mutations; OmimVar: 120470

Networks:
* Cytoskeleton in neurons (nt06541)
* IgSF CAM signaling (nt06546)

Diseases:
* Esophageal cancer (H00017)
* Colorectal cancer (H00020)
* Congenital mirror movements (H01287)
* Horizontal gaze palsy with progressive scoliosis (H02450)

References:
* Marsh APL et al. DCC mutation update: Congenital mirror movements, isolated agenesis of the corpus callosum, and developmental split brain syndrome. Hum Mutat 39:23-39 (2018) doi:10.1002/humu.23361
* Lai Wing Sun K et al. Netrins: versatile extracellular cues with diverse functions. Development 138:2153-69 (2011) doi:10.1242/dev.044529
* Ahmed G and Shinmyo Y. Multiple Functions of Draxin/Netrin-1 Signaling in the Development of Neural Circuits in the Spinal Cord and the Brain. Front Neuroanat 15:766911 (2021) doi:10.3389/fnana.2021.766911
